IKK-NF-kappaB cascade ( CD4 T cell receptor signaling (NF-kB cascade) )

Organism: Homo sapiens
Source: INOH (Pathway Commons 12) MI0019232; GO: canonical NF-kappaB signal transduction (GO:0007249)

References, PMID: 17098202, 11973130, 15219998

Steps in order:

(1) Phosphorylation reaction
IkB → IkB_pS {phosphorylated}
Location: cytosol
Enzyme or catalyst: IKK complex {form 3} [extrinsic component of cytoplasmic side of plasma membrane], I-kappaB phosphorylation
Where:
  IkB: any of NFKBIA, NFKBIB, NFKBIE
  IkB_pS: any of NFKBIA, NFKBIB, NFKBIE
  IKK complex {form 3} = complex of IKK-gamma/NEMO_Ub {ubiquitinated at 399}, IKK-alpha, IKK-beta_p {phosphorylated at 181, phosphorylated at 177}
  IKK-gamma/NEMO_Ub: any of IKBKG
  IKK-alpha: any of CHUK
  IKK-beta_p: any of IKBKB
References, PMID: 17098202, 11973130, 15219998
Follows, from another pathway: IKK activation signaling (through PKC theta and CARMA1:BCL10:MALT1) ( CD4 T cell receptor signaling (NF-kB cascade) )
Followed by: step 2

(2) Ubiquitination reaction
IkB_pS {phosphorylated} → IkB_pS_ub {ubiquitinated, phosphorylated}
Location: cytosol
Where:
  IkB_pS_ub: any of NFKBIA, NFKBIB, NFKBIE
References, PMID: 17098202, 15219998, 11973130
Followed by: step 3

(3) Proteasome degradation
IkB:NFkB {form 1} → NFkB {form 2}
Location: cytosol
Enzyme or catalyst: 26S proteasome
Where:
  IkB:NFkB {form 1} = complex of IkB_pS_ub {ubiquitinated, phosphorylated}, NFkB {form 2}
  NFkB {form 2} = complex of p50, RelA
  p50: any of NFKB1
  RelA: any of RELA
References, PMID: 15219998, 17098202, 11973130
Followed by: step 4

(4) Translocation
NFkB {form 2} [cytosol] → NFkB {form 2} [nucleus]
References, PMID: 17098202, 15219998, 11973130

Participating genes (8): CHUK, IKBKB, IKBKG, NFKB1, NFKBIA, NFKBIB, NFKBIE, RELA